Cinoxate (USAN/INN)
KEGG drug D03512

[Properties]
Formula: C14H18O4
Exact mass: 250.1205
Mol weight: 250.29

[Efficacy]
Ultraviolet screen

[Comment]
cinnamic acid derivative

[Cross-references]
CAS: 104-28-9
PubChem: 17397646
LigandBox: D03512
NIKKAJI: J5.028H
